Regulon: Zur regulon
Species: Bifidobacterium longum subsp. infantis ATCC 15697
Database: RegPrecise 3
Biological process: Zinc homeostasis
Effector: Zinc ion, (Zn2+)
Regulator family: FUR
Regulator locus tag: Blon_1974, Blon_1979
Regulog: Zur - Actinobacteria
Regulator type: Transcription factor
Regulation mode: repressor
Size: 6 genes in 4 operons
Method: comparative genomics reconstruction; positions are relative to the first gene's start codon

Regulated operons:
- znuC-znuB2. Site: TATTGAGAACGATTGTCAGCA at -43 (score 5.4). Genes: znuC (Blon_1757): Zinc ABC transporter, ATP-binding protein ZnuC; znuB2 (Blon_1758): Zinc ABC transporter, inner membrane permease protein ZnuB.
- zur. Site: TAACGATAATGAATATCATTT at -45 (score 5.1). Genes: zur (Blon_1974): Zinc uptake regulation protein Zur.
- rpmB2-rpmG2. Site: ATTTGATAATGGTTATCATTA at -37 (score 5.5). Genes: rpmB2 (Blon_1965): LSU ribosomal protein L28p; rpmG2 (Blon_1966): LSU ribosomal protein L33p.
- znuA4. Site: AAATGATAATAATTCTCAATA at -113 (score 5.6). Genes: znuA4 (Blon_1963): Zinc ABC transporter, periplasmic-binding protein ZnuA.
